Reaction: H(+) [side 1] + W-carboxy leukotriene B4 [side 2] + ADP [side 1] + phosphate [side 1] = W-carboxy leukotriene B4 [side 1] + ATP [side 1] + H2O [side 1]
Mass and charge balanced. Transport between compartments.
Compounds:
- H(+) (MNXM1; mnx:PROTON), H, charge 1, SMILES [H+]
- W-carboxy leukotriene B4 (MNXM22450; biggM:leuktrB4wcooh), C20H28O6, charge -2, SMILES O=C([O-])CCCC/C=C\C[C@@H](O)/C=C/C=C/C=C\[C@@H](O)CCCC(=O)[O-]
- ADP (MNXM40333; chebi:456216), C10H12N5O10P2, charge -3, SMILES NC1=NC=NC2=C1N=CN2[C@@H]1O[C@H](COP(=O)([O-])OP(=O)([O-])[O-])[C@@H](O)[C@H]1O
- phosphate (MNXM9; chebi:43474), HO4P, charge -2, SMILES [H]OP(=O)([O-])[O-]
- ATP (MNXM3; chebi:30616), C10H12N5O13P3, charge -4, SMILES NC1=NC=NC2=C1N=CN2[C@@H]1O[C@H](COP(=O)([O-])OP(=O)([O-])OP(=O)([O-])[O-])[C@@H](O)[C@H]1O
- H2O (WATER; mnx:WATER), H2O, charge 0, SMILES [H]O[H]

The same reaction in each source database:
- BiGG: ADP C10H12N5O10P2 [cytosol] + H+ [cytosol] + Phosphate [cytosol] + W-carboxy leukotriene B4 [extracellular] = ATP C10H12N5O13P3 [cytosol] + H2O H2O [cytosol] + W-carboxy leukotriene B4 [cytosol]
- VMH: Water [cytosol] + ATP [cytosol] + w-carboxy leukotriene B4 [cytosol] => h [cytosol] + ADP [cytosol] + hydrogenphosphate [cytosol] + w-carboxy leukotriene B4 [extracellular]

Names: Transport of W-Carboxy Leukotriene B4, Active Transport

Source identifiers: BiGG LEUKTRB4WCOOHt, VMH LEUKTRB4WCOOHt
MetaNetX MNXR159166
